Pathway figure: Biosynthetic pathways in different kinds of edible berries
Paper: Distinguishing Six Edible Berries Based on Metabolic Pathway and Bioactivity Correlations by Non-targeted Metabolite Profiling. Dong Ho Suh, et al. Front Plant Sci. 2018;9:1462. PMC6175979, F4

Caption: Schematic diagram of the biosynthetic pathway and relative content of metabolites in 6 different kinds of edible berries. The relative contents are presented as fold-changes normalized using the average of all values. The biosynthetic pathway was modified from the KEGG database (http://www.genome.jp/kegg/). L, honeyberry; V, blueberry; C, mandarin melonberry; M, mulberry; A, chokeberry; R, Korean black raspberry. Numbers on the biosynthetic pathway correspond to the metabolic numbers in Table .
